Peptidyl-diphthamide biosynthesis in Encephalitozoon cuniculi (strain GB-M1) (Microsporidian parasite)

Class: Protein modification

Member: 2-(3-amino-3-carboxypropyl)histidine synthase subunit 1, gene DPH1 (ECU07_0980), UniProt Q8SUZ5, EC 2.5.1.108
  L-histidyl-[translation elongation factor 2] + S-adenosyl-L-methionine = 2-[(3S)-amino-3-carboxypropyl]-L-histidyl-[translation elongation factor 2] + S-methyl-5'-thioadenosine + H(+) [RHEA:36783]
  Cofactors: [4Fe-4S] cluster
  Location: Cytoplasm
Member: Diphthamide biosynthesis protein 3, gene DPH3 (ECU09_1005), UniProt Q8STR6
  [3Fe-4S](1+)-[protein] + Fe(2+)-[Dph3] = [3Fe-4S](0)-[protein] + Fe(3+)-[Dph3] [RHEA:71235]
  2 [3Fe-4S](0)-[protein] + 2 Fe(2+)-[Dph3] + NADH = 2 [4Fe-4S](1+)-[protein] + 2 [Dph3] + NAD(+) + H(+) [RHEA:71239]
  Cofactors: Fe(2+)
  Location: Cytoplasm. Nucleus
  Evidence for the pathway: by similarity
